Pathway: nitrate reduction (assimilation)
Organism: Escherichia coli (strain K12 / DH10B)

Class: Nitrogen metabolism

Member: Cytochrome c-552, gene nrfA (ECDH10B_4260), UniProt B1XCV6, EC 1.7.2.2
  6 Fe(III)-[cytochrome c] + NH4(+) + 2 H2O = 6 Fe(II)-[cytochrome c] + nitrite + 8 H(+) [RHEA:13089]
  Cofactors: Ca(2+), heme c
  Location: Periplasm
  Evidence for the pathway: by sequence model
